Type: protein
Organism: Homo sapiens

Targets:
- [this protein] up-regulates the activity of MAD1L1 by binding. PMID 7954804
- [this protein] up-regulates the activity of MGA by binding. PMID 7954804
- [this protein] up-regulates the activity of MNT by binding. PMID 7954804
- [this protein] up-regulates the activity of MXD3 by binding. PMID 7954804
- [this protein] up-regulates the activity of MXD4 by binding. PMID 7954804
- [this protein] up-regulates the activity of MXI1 by binding. PMID 7954804
- [this protein] up-regulates MYC by binding. PMID 8425218

Regulator: MAX
Identifier: P61244
Protein name: Protein max